Organism: Homo sapiens
Source: UniProt family, family

Members (4):
- RASGRP1, RASGRP2, RASGRP3, RASGRP4

Category: RASGRP